RNF113A mutation
KEGG variant 7737v1, Homo sapiens
Type: Loss of function
Gene: RNF113A  ring finger protein 113A

[Variations]
  mutations; OmimVar: 300951

[Networks]
  Spliceosome (nt06547)

[Diseases]
  Trichothiodystrophy (H00866)

[References]
  Mendelsohn BA et al. A novel truncating variant in ring finger protein 113A (RNF113A) confirms the association of this gene with X-linked trichothiodystrophy. Am J Med Genet A 182:513-520 (2020) doi:10.1002/ajmg.a.61450
